Ganglioside Fuc(Gal)-GM1(d18:0)
===============================

SwissLipids class SLM:000758502.
Synonyms: alpha-D-galactosyl-(1->3)-[alpha-L-fucosyl-(1->2)]-beta-D-galactosyl-(1->3)-N-acetyl-beta-D-galactosaminyl-(1->4)-[N-acetyl-alpha-neuraminosyl-(2->3)]-beta-D-galactosyl-(1->4)-beta-D-glucosyl-(1<->1')-ceramide(d18:0)(1-)
Parent class: alpha-D-galactosyl-(1->3)-[alpha-L-fucosyl-(1->2)]-beta-D-galactosyl-(1->3)-N-acetyl-beta-D-galactosaminyl-(1->4)-[N-acetyl-alpha-neuraminosyl-(2->3)]-beta-D-galactosyl-(1->4)-beta-D-glucosyl-(11')-ceramide(1-)
Formula: C68H117N3O40R
SMILES: O([C@@H]1[C@H](O[C@@H](OC[C@@H]([C@@H](CCCCCCCCCCCCCCC)O)NC(*)=O)[C@@H]([C@H]1O)O)CO)[C@H]2[C@@H]([C@H]([C@H]([C@H](O2)CO)O[C@H]3[C@@H]([C@H]([C@H]([C@H](O3)CO)O)O[C@H]4[C@@H]([C@H]([C@H]([C@H](O4)CO)O)O[C@@H]5[C@@H]([C@H]([C@H]([C@H](O5)CO)O)O)O)O[C@@H]6O[C@H]([C@H]([C@H]([C@@H]6O)O)O)C)NC(C)=O)O[C@@]7(C[C@@H]([C@H]([C@@](O7)([C@@H]([C@@H](CO)O)O)[H])NC(C)=O)O)C(=O)[O-])O
ChEBI: CHEBI:142292
Lipid structures in the class: 85